# FD regulon

Organism: Arabidopsis thaliana
Source: ATRM (Arabidopsis Transcriptional Regulatory Map)

Activated targets (1):
- AP1 (AT1G69120), K-box region and MADS-box transcription factor family protein: PMID 20409275

Regulator gene: AT4G35900, Basic-leucine zipper (bZIP) transcription factor family protein
